Caption: Abbreviated pathways for carbohydrate utilization in Escherichia coli (). The Embden-Meyerhof-Parnas (EMP) pathway is shown in red, the Entner-Doudoroff (ED) pathway is in blue, and the pentose-phosphate pathway (hexose-monophosphate shunt) is in green.
Paper: Classic Spotlight: Metabolic Flux—Which Way To Go?. William W. Metcalf. J Bacteriol. 2016 Dec 15;198(24):3248-3249. PMC5116926, FIG 1
Pathway figure: Abbreviated pathways for carbohydrate utilization in Escherichia coli ()
